an N-acyleicosasphinganine + 2 Fe(II)-[cytochrome b5] + O2 + 2 H(+) = an N-acyleicosasphing-4-enine + 2 Fe(III)-[cytochrome b5] + 2 H2O
Rhea reaction RHEA:55800

Left side:
- an N-acyleicosasphinganine [C20 dihydroceramide]: CHEBI:71984; formula C21H42NO3R, charge 0; SMILES *C(=O)N[C@@H](CO)[C@H](O)CCCCCCCCCCCCCCCCC
- O2 [dioxygen]: CHEBI:15379; formula O2, charge 0; SMILES O=O
- 2 x Fe(II)-[cytochrome b5]: GENERIC:10438; reactive part Fe(2+) (CHEBI:29033)
- 2 x H(+) [hydron]: CHEBI:15378; formula H, charge 1; SMILES [H+]
Right side:
- an N-acyleicosasphing-4-enine [C20 ceramide]: CHEBI:71986; formula C21H40NO3R, charge 0; SMILES *C(=O)N[C@@H](CO)[C@H](O)/C=C/CCCCCCCCCCCCCCC
- 2 x Fe(III)-[cytochrome b5]: GENERIC:10439; reactive part Fe(3+) (CHEBI:29034)
- 2 x H2O [water]: CHEBI:15377; formula H2O, charge 0; SMILES O
Reaction SMILES (left to right): *C(=O)N[C@@H](CO)[C@H](O)CCCCCCCCCCCCCCCCC.[Fe+2].[Fe+2].O=O.[H+].[H+]>>*C(=O)N[C@@H](CO)[C@H](O)/C=C/CCCCCCCCCCCCCCC.[Fe+3].[Fe+3].[H]O[H].[H]O[H]
Status: approved, chemically balanced.
Specific form of: an N-acyleicosasphinganine + AH2 + O2 = an N-acyleicosasphing-4-enine + A + 2 H2O (RHEA:43104)

Enzymes curated in Swiss-Prot (1 proteins, 1 organisms):
- Drosophila melanogaster (Fruit fly): ifc, Sphingolipid delta(4)-desaturase DES1 (Q94515; physiological direction left-to-right; experimental; PMID:11937514)

Literature: PMID:11937514, PMID:12633877
